MNXR130929: carboxylesterase

Reaction: p-Nitrophenyl laurate + H2O = dodecanoate + 4-nitrophenol
Not balanced or not checked.
Compounds:
- p-Nitrophenyl laurate (MNXM168780; sabiorkM:27195)
- H2O (WATER; mnx:WATER), H2O, charge 0, SMILES [H]O[H]
- dodecanoate (MNXM402; chebi:18262), C12H23O2, charge -1, SMILES CCCCCCCCCCCC(=O)[O-]
- 4-nitrophenol (MNXM526; chebi:57917), C6H4NO3, charge -1, SMILES O=[N+]([O-])C1=CC=C([O-])C=C1
EC numbers: 3.1.1.1 (carboxylesterase); 3.1.1.13 (sterol esterase)

The same reaction in each source database:
- SABIO-RK 11934: H2O + p-Nitrophenyl laurate = Dodecanoate + p-Nitrophenol
